RHEA:12841: pyridoxamine--pyruvate transaminase

Enzyme classification: EC 2.6.1.30, pyridoxamine--pyruvate transaminase
Equation: pyridoxamine + pyruvate = pyridoxal + L-alanine
Left side:
- pyridoxamine [pyridoxaminium(1+)]: CHEBI:57761; formula C8H13N2O2, charge 1; SMILES Cc1ncc(CO)c(C[NH3+])c1O
- pyruvate: CHEBI:15361; formula C3H3O3, charge -1; SMILES CC(=O)C(=O)[O-]
Right side:
- pyridoxal: CHEBI:17310; formula C8H9NO3, charge 0; SMILES Cc1ncc(CO)c(C=O)c1O
- L-alanine [L-alanine zwitterion]: CHEBI:57972; formula C3H7NO2, charge 0; SMILES C[C@H]([NH3+])C(=O)[O-]
Reaction SMILES (left to right): CC1=NC=C(CO)C(C[NH3+])=C1O.CC(=O)C(=O)[O-]>>[H]C(=O)C1=C(CO)C=NC(C)=C1O.C[C@H]([NH3+])C(=O)[O-]
Status: approved, chemically balanced.
Gene Ontology function: GO:0047300 pyridoxamine:pyruvate transaminase activity
Cross-references: MetaCyc 2.6.1.30-RXN; KEGG R01712

Enzymes curated in Swiss-Prot (1 proteins, 1 organisms):
- Mesorhizobium japonicum (strain LMG 29417 / CECT 9101 / MAFF 303099) (Mesorhizobium loti (strain MAFF 303099)): ppaT, Pyridoxamine--pyruvate transaminase (Q988B8; experimental; PMID:16545075)

Literature: PMID:14004227
